Pathway figure: Erythrocytes: A New/Old Target for Hypoxia in Chronic Kidney Disease?
Paper: Erythrocytes: A New/Old Target for Hypoxia in Chronic Kidney Disease?. Leslie S. Gewin. Circ Res. ;127(3):376-378. PMC7371259, F1
Text mining of the figure suggests these Homo sapiens genes: HBA1, HBA2, HBB, HBD, HBE1, HBG1, HBG2, HBM, HBQ1, HBZ, PHC2, GRHPR, SPHK1, MBTPS1, PTPA, PRKAA1, PRKAA2, PRKAB1, PRKAB2, PRKAG1, PRKAG2, PRKAG3

Caption: Chronic kidney disease (CKD) alters several biologic parameters (e.g. hemoglobin, acid/base status, mineral metabolism) that have direct effects on 2,3-bisphosphoglycerate (2,3-BPG). Angiotensin II is a potent inducer of hypertension and renal injury but can also induce a protective effect on erythrocytes’ affinity for oxygen. Angiotensin II increases 2,3-BPG production through the Rapoport-Luebering shunt (shown in bold) by a pathway regulated by sphingosine kinase 1 (SphK1). S1P, sphingosine 1-phosphate; PP2A, protein phosphatase 2A; AMPK, AMP kinase.
